MNXR205459: reaction in the MetaNetX namespace

Reaction: (15Z)-tetracosenoyl-CoA (MNXM1103643) + (S)-carnitine (MNXM1105736) = Nervonyl carnitine (MNXM1560687) + CoA (MNXM727276)
Mass and charge balanced.
Compounds:
- (15Z)-tetracosenoyl-CoA (MNXM1103643; chebi:74128), C45H76N7O17P3S, charge -4, SMILES CCCCCCCC/C=C\CCCCCCCCCCCCCC(=O)SCCNC(=O)CCNC(=O)[C@H](O)C(C)(C)COP(=O)([O-])OP(=O)([O-])OC[C@H]1O[C@@H](N2C=NC3=C2N=CN=C3N)[C@H](O)[C@@H]1OP(=O)([O-])[O-]
- (S)-carnitine (MNXM1105736; chebi:11060), C7H15NO3, charge 0, SMILES C[N+](C)(C)C[C@@H](O)CC(=O)[O-]
- Nervonyl carnitine (MNXM1560687; vmhM:nrvnccrn), C31H59NO4, charge 0, SMILES CCCCCCCC/C=C/CCCCCCCCCCCCCC(=O)O[C@H](CC(=O)[O-])C[N+](C)(C)C
- CoA (MNXM727276; chebi:57287), C21H32N7O16P3S, charge -4, SMILES CC(C)(COP(=O)([O-])OP(=O)([O-])OC[C@H]1O[C@@H](N2C=NC3=C2N=CN=C3N)[C@H](O)[C@@H]1OP(=O)([O-])[O-])[C@@H](O)C(=O)NCCC(=O)NCCS

The same reaction in each source database:
- VMH HMR_2914: L-Carnitine + nervonyl coenzyme A => Coenzyme A + Nervonyl carnitine
- VMH NRVNCCPT1: L-Carnitine + nervonyl coenzyme A => Coenzyme A + Nervonyl carnitine
- VMH NRVNCCPT2: Coenzyme A + Nervonyl carnitine => L-Carnitine + nervonyl coenzyme A
